A compound

Properties
* Formula: C14H4N2O2S2
* Exact mass: 295.9714
* Mol weight: 296.3238

Classification
* Pesticides > Pesticides > Fungicides > Quinone fungicides

The compound described above: Dithianon
KEGG compound C18574

Cross-references
* CAS: 3347-22-6
* PubChem: 124489248
* ChEBI: 81842
